microRNA: hsa-miR-1248
Species: Homo sapiens
Database: miRTarBase
Content: experimentally tested microRNA to target interactions; genes are those of the organism named

Repressed targets with strong evidence (2):
- CITED2 (Cbp/p300 interacting transactivator with ED-rich tail 2): Luciferase reporter assay, Western blotting, Immunohistochemistry (IHC), RNA-seq, Immunofluorescence, Flow cytometry (site AUCCCAGGUGGAAGGAGAAGGAA); PMID 32294623
- AGO2 (argonaute RISC catalytic component 2): Luciferase reporter assay, Immunoprecipitaion (IP), qRT-PCR; PMID 32608539

Weak evidence from HITS-CLIP, PMID 19536157 (34):
ABL2, BACE2, BDKRB2, CLLU1-AS1, FMNL2, HHLA2, HIVEP3, IFIT1, IL5, KRTAP4-9, MAP3K2, MAPK8IP3, METTL24, MRO, NEGR1, NOTCH2, NPTX2, NUDT5, OAF, PDE1B, PPP1CB, PPP1R3E, PRRC1, PSG4, RNF146,
RPS9, SHB, SLC39A11, SURF4, SZT2, TAL2, TNS1, TOP2B, TTC33

Weak evidence from HITS-CLIP, PMID 23313552 (3):
- DHFR2 (dihydrofolate reductase 2)
- LMNB1 (lamin B1)
- SLC43A3 (solute carrier family 43 member 3)

Weak evidence from HITS-CLIP, PMID 23824327 (90):
ABHD15, ADD1, AGO3, ANAPC1, ATL3, ATP6AP1L, B4GALT6, BBS9, BCL2L2-PABPN1, BIRC5, BTBD7, CACNG8, CCDC149, CCDC93, CCR5, CD55, CSNK2A1, CXCL5, CYSLTR2, DCAF7, DEFB105A, DEFB105B, DENND5B, ELK4, EMCN,
EMX2, EPHB1, EXOC7, FAM221B, FJX1, FOXK2, FPR2, FRK, GFRA1, HBEGF, HMGB1, IFI44L, IL2RA, KLK2, KPNA6, LINC00598, LIPC, LMX1A, MAP3K9, MEAF6, MRPS15, MYO1F, NLGN4X, NPRL3, NUCB1,
OPTN, PABPN1, PACS2, PLCXD3, PLEKHA2, PRKCB, PRRG4, PSMB5, PYCR3, RALGAPA1, RASGEF1B, RGS5, RNF128, RNF157, RPS6KA3, SH2B3, SLC1A1, SORD, SP1, SPIB, SPOP, ST3GAL1, ST3GAL6, STXBP2, TAPBP,
TERF2, TM9SF4, TMEM170B, TRIM66, TSKU, TTF2, UGT2B28, USF3, XKR4, ZMAT1, ZNF281, ZNF48, ZNF705A, ZNF785, ZSWIM1

Weak evidence from HITS-CLIP, PMID 27418678 (1):
- POTED (POTE ankyrin domain family member D)

Weak evidence from PAR-CLIP, PMID 20371350 (1):
- FAM204A (family with sequence similarity 204 member A)

Weak evidence from PAR-CLIP, PMID 21572407 (5):
TMEM138 CCND2 B3GNT2 MOSMO CDKN1A

Weak evidence from PAR-CLIP, PMID 22012620 (10):
PNMA5 CPEB2 DIPK1C NONO STYK1 MTAP SFMBT2 ZYG11B STAMBPL1 FOXB1

Weak evidence from PAR-CLIP, PMID 22100165 (2):
POFUT1 SCRN1

Weak evidence from PAR-CLIP, PMID 23446348 (5):
- CREBRF (CREB3 regulatory factor)
- OPN5 (opsin 5)
- PEX13 (peroxisomal biogenesis factor 13)
- VHL (von Hippel-Lindau tumor suppressor)
- WASL (WASP like actin nucleation promoting factor)

Weak evidence from PAR-CLIP, PMID 23592263 (3):
ATG9A DDX6 RSRC2

Weak evidence from PAR-CLIP, PMID 26701625 (4):
- EMC10 (ER membrane protein complex subunit 10)
- GATAD2A (GATA zinc finger domain containing 2A)
- IP6K1 (inositol hexakisphosphate kinase 1)
- TPD52L2 (TPD52 like 2)

Weak evidence from PAR-CLIP, PMID 27292025 (4):
- KCNIP3 (potassium voltage-gated channel interacting protein 3)
- MFAP5 (microfibril associated protein 5)
- POTEG (POTE ankyrin domain family member G)
- POTEM (POTE ankyrin domain family member M)

Weak evidence from TRAP, PMID 24510096 (1):
- MYC (MYC proto-oncogene, bHLH transcription factor)
